Organism: Mus musculus

Ligands in cell-cell communication lists:
Arachidonic acid: listed by MEBOCOST; metabolite channel

Receptor: Kcnk18
Protein name: Potassium channel subfamily K member 18